Reaction: donor:hydrogen-peroxide oxidoreductase
KEGG reaction R04007

## Equation
4-Coumaryl alcohol <=> p-Hydroxyphenyl lignin

## Compounds
* 4-Coumaryl alcohol (C02646, C9H10O2)
* p-Hydroxyphenyl lignin (C15804)

## Pathways
* Phenylpropanoid biosynthesis (map00940)
* Metabolic pathways (map01100)
* Biosynthesis of secondary metabolites (map01110)

## Enzymes
* catalase-peroxidase (EC 1.11.1.21)
* peroxidase (EC 1.11.1.7)

## Orthologs
* peroxidase (K00430): Arabidopsis AT1G05240, AT1G05250, RCI3, PER4, AT1G14550, AT1G24110, AT1G30870, AT1G34510, AT1G44970, AT1G49570, AT1G68850, AT1G71695, AT1G77100, AT2G18140, AT2G18150, AT2G18980, AT2G22420, AT2G24800, AT2G34060, AT2G35380, AT2G37130, AT2G38380, AT2G38390, AT2G39040, AT2G41480, AT2G43480, AT3G01190, AT3G03670, AT3G17070, AT3G21770, AT3G28200, AT3G32980, PRXCA, PRXCB, AT3G49960, AT3G50990, Prx37, AT4G08780, AT4G11290, AT4G16270, AT4G17690, PRXR1, AT4G25980, AT4G26010, AT4G30170, AT4G31760, AT4G33420, AT4G33870, AT4G36430, AT4G37520, AT4G37530, PRX52, PA2, AT5G06730, AT5G14130, AT5G15180, AT5G17820, AT5G19880, AT5G19890, RHS18, AT5G24070, AT5G39580, AT5G40150, PER64, AT5G47000, AT5G51890, AT5G58390, AT5G58400, AT5G64100, AT5G64110, AT5G64120, AT5G66390, RHS19
* catalase-peroxidase (katG, K03782): E. coli katG
* peroxiredoxin 6 (PRDX6, K11188): human PRDX6; Arabidopsis PER1

## Comment
* oxidative polymerization (see R02596, R03919, R07443)
